Znr regulon
Mycobacterium smegmatis str. MC2 155, RegPrecise 3

Biological process: Zinc homeostasis
Effector: Zinc ion, (Zn2+)
Regulator family: ArsR
Regulator locus tag: MSMEG_4486
Regulog: Znr - Mycobacteriaceae
Regulator type: Transcription factor
Size: 2 genes in 1 operons
Method: comparative genomics reconstruction; positions are relative to the first gene's start codon

Regulated operons:
Operon znr-zur
  Site: CATGCGAATCAGCGCATG at -50 (score 5)
  znr (MSMEG_4486): Zinc homeostasis transcriptional regulator Znr, ArsR family
  zur (MSMEG_4487): Zinc homeostasis transcriptional regulator Zur, Fur family
